Kinetic measurements of one enzymatic reaction
Homo sapiens: angiotensin-converting enzyme 2 (EC 3.4.17.23), ACE2 (Q9BYF1). Source: Hydrolysis of biological peptides by human angiotensin-converting enzyme-related carboxypeptidase (PMID 11815627).
  forward direction; rate law Michaelis-Menten; recombinant; pH 6.5, 22 °C; kcat/Km(Apelin-13) 2e+06 M^-1 s^-1, kcat 13 ± 0.1 s^-1, concentration(Apelin-13) 8e-07 to 0.002 M, concentration(unknown compound) 2.5e-11 to 7e-10 M, Km(Apelin-13) 6.8e-06 ± 3e-07 M
Mus musculus: angiotensin-converting enzyme 2 (EC 3.4.17.23), Ace2 (Q8R0I0). Source: A Fluorometric Method of Measuring Carboxypeptidase Activities for Angiotensin II and Apelin-13 (PMID 28378780).
  forward direction; rate law Michaelis-Menten; recombinant; pH 7.4, 22 °C; Vmax 4.098e-05 mol s^-1 g^-1, concentration(Zn2+) 1e-05 M, concentration(Apelin-13) 1.95e-07 to 0.0002 M, concentration(unknown compound) 1e-07 g, Km(Apelin-13) 2.323e-05 M

Reaction: H2O + Apelin-13 <-> L-Phenylalanine + Gln-Arg-Pro-Arg-Leu-Ser-His-Lys-Gly-Pro-Met-Pro (SABIO-RK)
MetaNetX Reaction: MNXR131936